RHEA:60164: a guanosine in RNA + S-adenosyl-L-methionine = an N(7)-methylguanosine in RNA + S-adenosyl-L-homocysteine

Participants:
- a guanosine in RNA: GENERIC:14855; reactive part GMP residue (CHEBI:74269)
- S-adenosyl-L-methionine [S-adenosyl-L-methionine zwitterion]: CHEBI:59789; formula C15H23N6O5S, charge 1; SMILES C[S+](CC[C@H]([NH3+])C(=O)[O-])C[C@H]1O[C@@H](n2cnc3c(N)ncnc32)[C@H](O)[C@@H]1O
- an N(7)-methylguanosine in RNA: GENERIC:15521; reactive part N(7)-methylguanosine 5'-phosphate residue (CHEBI:74480)
- S-adenosyl-L-homocysteine [S-adenosyl-L-homocysteine zwitterion]: CHEBI:57856; formula C14H20N6O5S, charge 0; SMILES Nc1ncnc2c1ncn2[C@@H]1O[C@H](CSCC[C@H]([NH3+])C(=O)[O-])[C@@H](O)[C@H]1O
Reaction SMILES (left to right): *O[C@H]1[C@@H](O)[C@H](N2C=NC3=C2N=C(N)NC3=O)O[C@@H]1COP(*)(=O)[O-].C[S+](CC[C@H]([NH3+])C(=O)[O-])C[C@H]1O[C@@H](N2C=NC3=C2N=CN=C3N)[C@H](O)[C@@H]1O>>*O[C@H]1[C@@H](O)[C@H](N2C=[N+](C)C3=C2N=C(N)NC3=O)O[C@@H]1COP(*)(=O)[O-].NC1=NC=NC2=C1N=CN2[C@@H]1O[C@H](CSCC[C@H]([NH3+])C(=O)[O-])[C@@H](O)[C@H]1O
Status: approved, chemically balanced.
Comment: parent reaction
General form of 6 reaction(s):
- guanosine(46) in tRNA + S-adenosyl-L-methionine = N(7)-methylguanosine(46) in tRNA + S-adenosyl-L-homocysteine (RHEA:42708)
- guanosine(527) in 16S rRNA + S-adenosyl-L-methionine = N(7)-methylguanosine(527) in 16S rRNA + S-adenosyl-L-homocysteine (RHEA:42732)
- guanosine(1405) in 16S rRNA + S-adenosyl-L-methionine = N(7)-methylguanosine(1405) in 16S rRNA + S-adenosyl-L-homocysteine (RHEA:42772)
- a guanosine in 18S rRNA + S-adenosyl-L-methionine = an N(7)-methylguanosine in 18S rRNA + S-adenosyl-L-homocysteine (RHEA:54584)
- a guanosine in mRNA + S-adenosyl-L-methionine = an N(7)-methylguanosine in mRNA + S-adenosyl-L-homocysteine (RHEA:60508)
- a guanosine in miRNA + S-adenosyl-L-methionine = an N(7)-methylguanosine in miRNA + S-adenosyl-L-homocysteine (RHEA:60512)
